A biochemical reaction

Equation
[SoxY protein]-L-cysteine + Thiosulfate + 2 Ferricytochrome c <=> [SoxY protein]-S-sulfosulfanyl-L-cysteine + 2 Ferrocytochrome c + 2 H+

Compounds
* H+ (C00080, H)
* Ferricytochrome c (C00125, C42H44FeN8O8S2R4)
* Ferrocytochrome c (C00126, C42H44FeN8O8S2R4)
* Thiosulfate (C00320, HS2O3)
* [SoxY protein]-S-sulfosulfanyl-L-cysteine (C21815, C3H5NO4S3R2)
* [SoxY protein]-L-cysteine (C21972)

The reaction described above: thiosulfate:[SoxY protein]-L-cysteine thiosufotransferase
KEGG reaction R12163

Enzymes
* L-cysteine S-thiosulfotransferase (EC 2.8.5.2)
